L-proline degradation into L-glutamate in Geobacillus thermodenitrificans (strain NG80-2)

Class: Amino-acid degradation

Sub-pathway: L-glutamate from L-proline
Step 2 of 2: 1-pyrroline-5-carboxylate dehydrogenase, gene rocA (GTNG_0169), UniProt A4IJP9, EC 1.2.1.88
  L-glutamate 5-semialdehyde + NAD(+) + H2O = L-glutamate + NADH + 2 H(+) [RHEA:30235]
  Function: Oxidizes L-glutamate 5-semialdehyde (the open-chain tautomer of 1-pyrroline-5-carboxylate/P5C) to L-glutamate in the second step of proline degradation.
  Evidence for the pathway: by sequence model
